Text mining of the figure suggests these Homo sapiens genes: AKR1B10

Caption: The phenazine biosynthesis pathway. Red indicates the proteins with known crystal structures.
Paper: Pathway-Centric Structure-Based Multi-Target Compound Screening for Anti-Virulence Drug Repurposing. Li Xie, et al. Int J Mol Sci. 2019 Jul;20(14):3504. PMC6678309, F1
Pathway figure: The phenazine biosynthesis pathway
